Signaling by ACTH mediated by MC3R receptor via G-alpha-s (activatory)_Feeding bevaviour (Human)
GO-CAM causal activity model. Organism: Homo sapiens.

Activities:
1. receptor ligand activity, enabled by POMC [PMID 8463333]
   input: MC3R [PMID 8463333]
   occurs in: extracellular region [PMID 18231126]
   part of: adenylate cyclase-activating G protein-coupled receptor signaling pathway (part of regulation of feeding behavior) [PMID 8463333]
   directly positively regulates (+) step 2 (MC3R corticotropin receptor activity) [PMID 8463333]
2. corticotropin receptor activity, enabled by MC3R [PMID 8463333]
   input: GNAS [PMID 8463333]
   occurs in: plasma membrane [PMID 8463333]
   part of: adenylate cyclase-activating G protein-coupled receptor signaling pathway (part of regulation of feeding behavior) [PMID 8463333]
   directly positively regulates (+) step 3 (GNAS G protein activity) [PMID 8463333]
3. G protein activity, enabled by GNAS [PMID 17110384]
   occurs in: cytoplasmic side of plasma membrane [PMID 12135370]
   part of: adenylate cyclase-activating G protein-coupled receptor signaling pathway [PMID 17110384]
   directly positively regulates (+) step 4 (ADCY6 adenylate cyclase activity) [PMID 17110384]
4. adenylate cyclase activity, enabled by ADCY6 [PMID 17916776, PMID 23842570]
   output: 3',5'-cyclic AMP [PMID 17916776, PMID 23842570]
   part of: adenylate cyclase-activating G protein-coupled receptor signaling pathway [PMID 17110384]

Gene products: ADCY6, GNAS, MC3R, POMC